MetaCyc pathway: glucosinolate biosynthesis from homomethionine

19 reactions in ModelSEED biochemistry, ordered through shared intermediates.

1. rxn13984 | homomethionine,NADPH:oxygen oxidoreductase (N-hydroxylating, decarboxylating) | 2 NADPH + 2 O2 + 2 H+ + Homomethionine => 3 H2O + 2 NADP + CO2 + 4-Methylthiobutanaldoxime | EC 1.14.13.-
2. rxn46000 | unnamed reaction | O2 + 4-Methylthiobutanaldoxime + Reduced flavin <=> H2O + H+ + Flavin + 4-methylthiobutanonitrile oxide
3. rxn21796 | RXN-11414.c | NADPH + H+ + 4-methylthiobutanonitrile oxide => H2O + NADP + 4-Methylthiobutanaldoxime
4. rxn48315 | unnamed reaction | 2 O2 + Homomethionine + 2 Reduced flavin <=> 3 H2O + CO2 + 2 H+ + 2 Flavin + 4-Methylthiobutanaldoxime
5. rxn14074 | UDP-glucose:4-methylthiobutylthiohydroximate S-beta-D-glucosyltransferase | UDP-glucose + 4-Methylthiobutylthiohydroximate => UDP + 3-Methylthiopropyl-desulfoglucosinolate | EC 2.4.1.195
6. rxn14133 | 3'-phosphoadenylyl-sulfate:3-methylthiopropyl-desulfoglucosinolate sulfotransferase | 3-phosphoadenylylsulfate + 3-Methylthiopropyl-desulfoglucosinolate <=> Adenosine 3-5-bisphosphate + H+ + Glucoiberverin | EC 2.8.2.-
7. rxn23784 | RXN-2221.c | Glucoiberverin <=> Glucoiberin
8. rxn23785 | RXN-2222.c | O2 + Glucoiberin => H+ + Sinigrin + methanesulfonate
9. rxn21811 | RXN-11422.c | GSH + 4-methylthiobutanonitrile oxide => H2O + 4-methylthiobutylhydroximoyl-glutathione
10. rxn21819 | RXN-11430.c | H2O + 4-methylthiobutylhydroximoyl-glutathione <=> L-Glutamate + 4-methylthiobutylhydroximoyl-cysteinylglycine | dG'0 -3.6 +/- 0.7 kcal/mol (eQuilibrator)
11. rxn21827 | RXN-11438.c | H2O + 4-methylthiobutylhydroximoyl-cysteinylglycine <=> H+ + L-Serylglycine + 4-Methylthiobutylthiohydroximate
12. rxn23783 | RXN-2208.c | 4-Methylthiobutylthiohydroximate + UDP-GLUCOSE => UDP + 3-Methylthiopropyl-desulfoglucosinolate | EC 2.4.1.195
13. rxn21835 | RXN-11445.c | Sinapoyl-CoA + 3-hydroxypropyl-glucosinolate <=> CoA + 3-sinapoyloxypropylglucosinolate | dG'0 -1.3 +/- 0.6 kcal/mol (eQuilibrator)
14. rxn23786 | RXN-2223.c | Glucoiberin <=> 3-hydroxypropyl-glucosinolate
15. rxn23787 | RXN-2224.c | Benzoyl-CoA + 3-hydroxypropyl-glucosinolate <=> CoA + 3-benzoyloxypropyl-glucosinolate | dG'0 -1.3 +/- 0.6 kcal/mol (eQuilibrator)
16. rxn24582 | RXN-8052.c | H2O + S-(4-methylthiobutylhydroximoyl)-L-cysteine => NH3 + Pyruvate + H+ + 4-Methylthiobutylthiohydroximate | EC 4.4.1.-
17. rxn41751 | unnamed reaction | NADPH + O2 + H+ + Glucoiberverin => H2O + NADP + Glucoiberin
18. rxn44212 | unnamed reaction | H2O + O2 + Glucoiberin => H+ + methanesulfonate + 3-hydroxypropyl-glucosinolate
19. rxn43940 | unnamed reaction | H2O + 4-methylthiobutylhydroximoyl-cysteinylglycine <=> Glycine + S-(4-methylthiobutylhydroximoyl)-L-cysteine | dG'0 -2.4 +/- 0.6 kcal/mol (eQuilibrator)

Classes: Glucosinolate Biosynthesis; Nitrogen-Containing Glucoside Biosynthesis; Nitrogen-Containing Secondary Compound Biosynthesis; Secondary Metabolite Biosynthesis